MAP3K20: pathway-derived functional interactions
Reactome functional interaction network. Organism: Homo sapiens.

- MAP3K20 acts on [activation] MAP2K6.
- MAP3K20 is acted on by [activation] PKN1.